Nimodipine (PW124420)

Organism: Homo sapiens
Category: Drug Action

Description
Nimodipine is a 1,4-dihydropyridine calcium channel blocker. It acts primarily on vascular smooth muscle cells by stabilizing voltage-gated L-type calcium channels in their inactive conformation. By inhibiting the influx of calcium in smooth muscle cells, nimodipine prevents calcium-dependent smooth muscle contraction and subsequent vasoconstriction. Compared to other calcium channel blocking agents, nimodipine exhibits greater effects on cerebral circulation than on peripheral circulation. Nimodipine is used to as an adjunct to improve the neurologic outcome following subarachnoid hemorrhage from ruptured intracranial aneurysm. (DrugBank) Although the precise mechanism of action is not known, nimodipine blocks intracellular influx of calcium through voltage-dependent and receptor-operated slow calcium channels across the membranes of myocardial, vascular smooth muscle, and neuronal cells. By specifically binding to L-type voltage-gated calcium channels, nimodipine inhibits the calcium ion transfer, resulting in the inhibition of vascular smooth muscle contraction. Evidence suggests that the dilation of small cerebral resistance vessels, with a resultant increase in collateral circulation, and/or a direct effect involving the prevention of calcium overload in neurons may be responsible for nimodipine's clinical effect in patients with subarachnoid hemorrhage. (DrugBank)

Proteins
Tropomyosin alpha-1 chain (TPM1, P09493); Tropomyosin beta chain (TPM2, P07951); Voltage-dependent P/Q-type calcium channel subunit alpha-1A (CACNA1A, O00555); Voltage-dependent L-type calcium channel subunit beta-1 (CACNB1, Q02641); Voltage-dependent calcium channel subunit alpha-2/delta-2 (CACNA2D2, Q9NY47); Beta-1 adrenergic receptor (ADRB1, P08588); cAMP-dependent protein kinase type I-alpha regulatory subunit (PRKAR1A, P10644); Voltage-dependent L-type calcium channel subunit alpha-1C (CACNA1C, Q13936); Ryanodine receptor 2 (RYR2, Q92736); Muscarinic acetylcholine receptor M2 (CHRM2, P08172); Cardiac phospholamban (PLN, P26678); Sarcoplasmic/endoplasmic reticulum calcium ATPase 2 (ATP2A2, P16615); Inward rectifier potassium channel 4 (KCNJ4, P48050); Potassium voltage-gated channel subfamily D member 3 (KCND3, Q9UK17); Kv channel-interacting protein 2 (KCNIP2, Q9NS61); Potassium voltage-gated channel subfamily A member 5 (KCNA5, P22460); Disks large homolog 1 (DLG1, Q12959); Potassium voltage-gated channel subfamily KQT member 1 (KCNQ1, P51787); Potassium voltage-gated channel subfamily E member 1 (KCNE1, P15382); Potassium voltage-gated channel subfamily E member 2 (KCNE2, Q9Y6J6); ATP-binding cassette sub-family C member 8 (ABCC8, Q09428); ATP-sensitive inward rectifier potassium channel 8 (KCNJ8, Q15842); ATP-sensitive inward rectifier potassium channel 11 (KCNJ11, Q14654); ATP-binding cassette sub-family C member 9 (ABCC9, O60706); Potassium channel subfamily K member 1 (KCNK1, O00180); Sodium/calcium exchanger 1 (SLC8A1, P32418); Potassium/sodium hyperpolarization-activated cyclic nucleotide-gated channel 4 (HCN4, Q9Y3Q4); Sodium channel protein type 5 subunit alpha (SCN5A, Q14524); Beta-2-syntrophin (SNTB2, Q13425); Beta-1-syntrophin (SNTB1, Q13884); Alpha-1-syntrophin (SNTA1, Q13424); Voltage-dependent T-type calcium channel subunit alpha-1H (CACNA1H, O95180); Voltage-dependent T-type calcium channel subunit alpha-1G (CACNA1G, O43497); cAMP-dependent protein kinase catalytic subunit alpha (PRKACA, P17612); Inward rectifier potassium channel 2 (KCNJ2, P63252); G protein-activated inward rectifier potassium channel 1 (KCNJ3, P48549); G protein-activated inward rectifier potassium channel 4 (KCNJ5, P48544); Potassium voltage-gated channel subfamily H member 2 (KCNH2, Q12809); Putative Dol-P-Glc:Glc(2)Man(9)GlcNAc(2)-PP-Dol alpha-1,2-glucosyltransferase (ALG10B, Q5I7T1)

Compounds and other labels in the diagram
Calcium; Nimodipine; Organic Cation; Phosphate; Troponin

References
PMID 29126136, PMID 31560289